LPS lipid A biosynthesis in Bacillus cereus (strain B4264)

Class: Bacterial outer membrane biogenesis

Member: Bifunctional protein GlmU, gene glmU (BCB4264_A0054), UniProt B7HIL7, EC 2.7.7.23, 2.3.1.157
  alpha-D-glucosamine 1-phosphate + acetyl-CoA = N-acetyl-alpha-D-glucosamine 1-phosphate + CoA + H(+) [RHEA:13725]
  N-acetyl-alpha-D-glucosamine 1-phosphate + UTP + H(+) = UDP-N-acetyl-alpha-D-glucosamine + diphosphate [RHEA:13509]
  Cofactors: Mg(2+)
  Location: Cytoplasm
  Function: Catalyzes the last two sequential reactions in the de novo biosynthetic pathway for UDP-N-acetylglucosamine (UDP-GlcNAc). The C-terminal domain catalyzes the transfer of acetyl group from acetyl coenzyme A to glucosamine-1-phosphate (GlcN-1-P) to produce N-acetylglucosamine-1-phosphate (GlcNAc-1-P), which is converted into UDP-GlcNAc by the transfer of uridine 5-monophosphate (from uridine 5-triphosphate), a reaction catalyzed by the N-terminal domain.
  Evidence for the pathway: by sequence model
